Schematic illustration of the proposed stimulation of HAS isoform regulation by prostaglandins in cancer cells
Synthesis of hyaluronan in oesophageal cancer cells is uncoupled from the prostaglandin–cAMP pathway. S Twarock, et al. Br J Pharmacol. 2009 May;157(2):234-243. PMC2697807, F7

Schematic illustration of the proposed stimulation of HAS isoform regulation by prostaglandins in cancer cells. According to our working hypothesis COX2-dependent prostaglandins (PGI2 and PGE2) activate the Gαs-coupled IP and EP2/4 receptors, raise intracellular cAMP levels and in turn activate HAS1 and HAS2 expression via PKA-mediated signals. The increased HA secretion stimulates a malignant tumour cell phenotype through signalling via HA receptors CD44 or receptor of HA-mediated motility (RHAMM). The present findings indicate that in oesophageal squamous cancer cells, OSC1 and OSC2, stimulation of HAS1 and HAS2 expression by prostaglandins is inhibited either at the level of prostaglandin receptor-stimulated cAMP induction (OSC2) and/or downstream of cAMP (OSC1, OSC2).
